Text mining of the figure suggests these Homo sapiens genes: DISC1, DIXDC1, GSK3B, CTNNB1, NDEL1, CDK5

Caption: Model for Dixdc1 function during cortical development. Top, During early cortical development, Dixdc1 binds DISC1 and together they synergistically regulate neural progenitor proliferation via modulation of Wnt-GSK3β/β-catenin signaling. Bottom, During later embryonic development, Dixdc1 integrates DISC1 into a pathway independent of Wnt-GSK3β/β-catenin signaling. In this neuronal migration pathway, Cdk5 phosphorylates Dixdc1, which regulate the formation of the DISC1/Dixdc1/Ndel1 complex that is essential for neuronal migration.
Paper: Dixdc1 is a critical regulator of DISC1 and embryonic cortical development. Karun K. Singh, et al. Neuron. 2010 Jul 15;67(1):33-48. PMC2938013, Figure 9
Pathway figure: Dixdc1 is a critical regulator of DISC1 and embryonic cortical development
